aspartate superpathway

Organism: Escherichia coli K-12 MG1655
Source: EcoCyc 27.1

Identifier: PWY0-781
Sub-pathways: S-adenosyl-L-methionine biosynthesis; NAD de novo biosynthesis I; superpathway of L-lysine, L-threonine and L-methionine biosynthesis I; L-aspartate biosynthesis

Steps:
[L-aspartate biosynthesis]
1. oxaloacetate + L-glutamate <=> L-aspartate + 2-oxoglutarate (EC 2.6.1.1; ASPAMINOTRANS-RXN)
   enzyme: aspartate transaminase, encoded by aspC (b0928); cofactors: pyridoxal 5'-phosphate; inhibited by maleate (competitive), 2-methylaspartate (allosteric), (S)-4-amino-4,5-dihydro-2-thiophenecarboxylate; evidence: experimental, PMID 11736651, 352693
[L-homoserine biosynthesis]
2. L-aspartate + ATP => L-aspartyl-4-phosphate + ADP (EC 2.7.2.4; ASPARTATEKIN-RXN)
   enzyme: aspartate kinase, encoded by thrA (b0002); activated by L-homoserine; inhibited by L-threonine (competitive), L-lysine; Km L-aspartyl-4-phosphate 17 µM, ADP 250 µM, ATP 980 µM, L-aspartate 970 µM; evidence: experimental, PMID 11368768
   enzyme: aspartate kinase, encoded by lysC (b4024); inhibited by L-lysine (allosteric), S-(2-aminoethyl)-L-cysteine, L-leucine; Km L-aspartate 510 µM, L-aspartate 600 µM, L-aspartyl-4-phosphate 17 µM, ADP 250 µM, ATP 220 µM, L-aspartate 320 µM; kcat L-aspartate 98 /s; evidence: experimental, PMID 11368768, 14623187, 6249791. Note: The Ki for L-lysine is 0.391 mM [PMID 11368768]. A variety of other inhibitors and alternative substrates have been reported [PMID 8914836].
   enzyme: aspartate kinase, encoded by metL (b3940); evidence: experimental, PMID 4889171
3. H+ + NADPH + L-aspartyl-4-phosphate <=> NADP+ + phosphate + L-aspartate-semialdehyde (EC 1.2.1.11; ASPARTATE-SEMIALDEHYDE-DEHYDROGENASE-RXN)
   enzyme: aspartate-semialdehyde dehydrogenase, encoded by asd (b3433); inhibited by K+, Na+, borate, L-cystine, tris, L-2-amino-4-oxo-5-chloropentanoate (competitive), N-ethylmaleimide (noncompetitive), glutathione, iodoacetate (noncompetitive), ammonium, p-hydroxymercuribenzoate (noncompetitive), 5,5'-dithio-bis-2-nitrobenzoate; Km phosphate 2900 µM, NADPH 29 µM, L-aspartyl-4-phosphate 22 µM, L-aspartate-semialdehyde 110 µM, phosphate 10000 µM, NADP+ 144 µM; evidence: experimental, PMID 14726201. Note: L-2-amino-4-oxo-5-chloropentanoic acid is an irreversible competitive inhibitor that binds the active-site cysteine [PMID 6102911]. Glutathione is an inhibitor in its oxidized state [PMID 14726201].
4. NAD(P)H + L-aspartate-semialdehyde + H+ => NAD(P)+ + L-homoserine (EC 1.1.1.3; HOMOSERDEHYDROG-RXN)
   enzyme: homoserine dehydrogenase, encoded by metL (b3940); evidence: experimental, PMID 4889171
   enzyme: homoserine dehydrogenase, encoded by thrA (b0002); activated by ATP, K+, L-threonine (allosteric); inhibited by L-2-amino-4-oxo-5-chloropentanoate, L-threonine; Km L-aspartate-semialdehyde 240 µM, NAD(P)H 37 µM, NAD(P)+ 67 µM, L-homoserine 3390 µM; evidence: experimental, PMID 11368768. Note: The Ki for threonine is 97 µM [PMID 11368768].
[L-threonine biosynthesis]
5. L-homoserine + ATP => H+ + O-phospho-L-homoserine + ADP (EC 2.7.1.39; HOMOSERKIN-RXN)
   enzyme: homoserine kinase, encoded by thrB (b0003); cofactors: K+, Mg2+; inhibited by L-homocysteine (competitive), 2-aminobutyrate (competitive), L-homoserine, L-cysteine (competitive), L-threonine (competitive), L-lysine (noncompetitive), 2-chloro-L-alanine (competitive), butanoate, L-arginine, L-histidine, L-isoleucine, isovalerate, L-lysine, L-valine; Km L-homoserine 150 µM, ATP 200 µM; evidence: experimental, PMID 6097184, 4364023, 177283, 8660667, 8973190, 11368768
6. O-phospho-L-homoserine + H2O => phosphate + L-threonine (EC 4.2.3.1; THRESYN-RXN)
   enzyme: threonine synthase, encoded by thrC (b0004); cofactors: pyridoxal 5'-phosphate; inhibited by 4-phospho-hydroxy-L-threonine; Km O-phospho-L-homoserine 500 µM, O-phospho-L-homoserine 310 µM; kcat O-phospho-L-homoserine 7.33 /s; evidence: experimental, PMID 6316258, 6150934, 7907888, 11368768, 7902068. Note: L-threo-3-hydroxy-homoserine phosphate is an inhibitor at concentrations of 5 mM and 2 mM. L-threo-3-hydroxyhomoserine can also be metabolized by ThrB to generate L-threo-3-hydroxy-homoserine phosphate that will then inhibit ThrC [PMID 6150934].  Alternative substrates as well as inhibitors of the enzyme have been evaluated [PMID 7907888].
[L-methionine biosynthesis I]
7. L-homoserine + succinyl-CoA => O-succinyl-L-homoserine + coenzyme A (EC 2.3.1.46; HOMSUCTRAN-RXN)
   enzyme: homoserine O-succinyltransferase, encoded by metA (b4013); inhibited by iodoacetamide, S-adenosyl-L-methionine (allosteric), L-methionine (allosteric), diethylpyrocarbonate, α-methylmethionine; Km coenzyme A 640 µM, L-homoserine 720 µM, L-homoserine 1600 µM, O-succinyl-L-homoserine 3500 µM, succinyl-CoA 170 µM, succinyl-CoA 280 µM, L-homoserine 380 µM; kcat O-succinyl-L-homoserine 5.23 /s, succinyl-CoA 24 /s, succinyl-CoA 25.7 /s; evidence: experimental, PMID 10572016. Note: The enzyme employs a ping-pong mechanism in which the succinyl group of succinyl-CoA is first transferred to the enzyme, forming a succinyl-enzyme intermediate, and then transferred to homoserine to form the product O-succinylhomoserine. The equilibrium constant for the reaction strongly favored production of O-succinylhomoserine from succinyl-CoA [PMID 10572016].
8. L-cysteine + O-succinyl-L-homoserine <=> H+ + succinate + L-cystathionine (EC 2.5.1.48; O-SUCCHOMOSERLYASE-RXN)
   enzyme: O-succinylhomoserine(thiol)-lyase, encoded by metB (b3939); cofactors: pyridoxal 5'-phosphate; Km L-cysteine 50 µM, O-succinyl-L-homoserine 1000 µM; evidence: experimental, PMID 2405903, 14503880. Note: In this γ-replacement reaction the succinyl group of O-succinyl-L-homoserine is displaced by the thiol of L-cysteine to produce L-cystathionine [PMID 14503880]. There was no product inhibition with either L-cystathionine or succinate [PMID 2405903].
9. L-cystathionine + H2O => ammonium + pyruvate + L-homocysteine (EC 4.4.1.13; CYSTATHIONINE-BETA-LYASE-RXN)
   enzyme: cystathionine β-lyase, encoded by malY (b1622); cofactors: pyridoxal 5'-phosphate; Km L-cystine 1700 µM; evidence: experimental, PMID 7665481
   enzyme: cystathionine β-lyase, encoded by metC (b3008); cofactors: pyridoxal 5'-phosphate; inhibited by aminoethoxyvinylglycine (competitive), L-cysteine (competitive), trifluoroalanine (irreversible), trifluoroalanine; Km L-cystathionine 390 µM, O-acetyl-L-serine 2180 µM, L-cystathionine 230 µM, L-cystathionine 116 µM, L-cystathionine 40 µM, L-cystathionine 180 µM; kcat L-cystathionine 90 /s, O-acetyl-L-serine 0.28 /s, L-cystathionine 35 /s, L-cystathionine 54.5 /s, L-cystathionine 34.1 /s; evidence: experimental, PMID 3513164, 14171258, 5332398, 7049234, 3307782, 9376370, 19370061, 20014435, 21958132, 23969077, 27474741
10. L-homocysteine + an N5-methyl-tetrahydrofolate => L-methionine + a tetrahydrofolate-glutamate (EC 2.1.1.13; HOMOCYSMETB12-RXN)
   enzyme: cobalamin-dependent methionine synthase, encoded by metH (b4019); cofactors: cob(I)alamin, Zn2+; inhibited by nitrous oxide (irreversible), tetrahydropteroyl mono-L-glutamate, L-methionine; Km L-homocysteine 15 µM, an N5-methyl-tetrahydrofolate 35 µM, L-homocysteine 0.8 µM, an N5-methyl-tetrahydrofolate 27.8 µM; kcat an N5-methyl-tetrahydrofolate 18.8 /s; evidence: experimental, PMID 17567043, 9201956, 17924667, 9250984, 8572314, 2668277, 4154078, 2271698, 8142373, 8142374, 8652589, 8652590, 9398304. Note: The enzyme from E. coli B, which is nearly identical to that from E. coli K-12, has been purified and analyzed in [PMID 5337044, 4886251, 4886252, 3536916, 2853966].  In the course of catalysis, the methyl group is first transferred to the cobalamin cofactor, forming methylcob(III)alamin. From there, the methyl group is transferred to L-homocysteine, forming L-methionine.   Nitrous oxide is degraded by a one-electron reduction via oxidation of cob(I)alamin to cob(II)alamin [PMID 8142373], which appears to release a potent oxidant that irreversibly damages the C-terminal AdoMet-binding domain [PMID 8142374].
11. N5-methyl--tetrahydropteroyl tri-L-glutamate + L-homocysteine => L-methionine + tetrahydropteroyl tri-L-glutamate (EC 2.1.1.14; HOMOCYSMET-RXN)
   enzyme: cobalamin-independent homocysteine transmethylase, encoded by metE (b3829); cofactors: Zn2+; inhibited by 5-methyl-tetrahydropteroyl-α-glutamylglutamate, pteroyl-γ-glutamyl-γ-glutamylglutamate (competitive), tetrahydropteroyl-α-glutamylglutamate (competitive), EDTA; evidence: experimental, PMID 4904482. Note: Enzyme activity required the presence of inorganic phosphate in the reaction mixture and was stimulated by the divalent cations Mg2+ or Mn2+. Ca2+ was less effective and Ba2+ Co2+ Fe2+ and Zn2+ were not effective. Enzyme activity was nonspecifically inhibited by high ionic strength. Monoglutamate and diglutamate folate derivatives could not replace the triglutamate folate derivative as a methyl donor. Cysteine, β-mercaptoethanol, or dithiothreitol could not replace homocysteine as a methyl acceptor [PMID 4904482, 5319972].
   follows step 9
[L-lysine biosynthesis I]
12. pyruvate + L-aspartate-semialdehyde => (2S,4S)-4-hydroxy-2,3,4,5-tetrahydrodipicolinate + H2O + H+ (EC 4.3.3.7; DIHYDRODIPICSYN-RXN)
   enzyme: 4-hydroxy-tetrahydrodipicolinate synthase, encoded by dapA (b2478); inhibited by (S)-2-bromopropanoate (competitive), hydroxypyruvate, S-(2-aminoethyl)-L-cysteine, dipicolinate (competitive), 2-oxopimelate (irreversible), 3-bromopyruvate (competitive), L-lysine (mixed), succinate semialdehyde (competitive), dipicolinate, L-lysine (allosteric), 3-bromopyruvate; Km L-aspartate-semialdehyde 130 µM, pyruvate 160 µM, L-aspartate-semialdehyde 110 µM, L-aspartate-semialdehyde 140 µM, L-aspartate-semialdehyde 230 µM, L-aspartate-semialdehyde 290 µM, pyruvate 150 µM, pyruvate 250 µM, pyruvate 300 µM, pyruvate 360 µM, pyruvate 370 µM, pyruvate 380 µM, L-aspartate-semialdehyde 111 µM, pyruvate 260 µM; kcat pyruvate 78 /s, L-aspartate-semialdehyde 223 /s, pyruvate 1.2 /s, pyruvate 9.8 /s, pyruvate 45 /s, pyruvate 75 /s, pyruvate 124 /s; evidence: experimental, PMID 15686899, 22386717, 3514578, 1463470, 7832769, 8993314, 9048556, 14580236, 15066435, 15194235, 18787203, 20025926, 20503968. Note: The enzyme was initially purified from E. coli W [PMID 4910051].  (S)-lysine is a mixed inhibitor and has an effect on the initial steps of the reaction, including pyruvate binding and Schiff base formation [PMID 15194235]. Lysine binding is cooperative [PMID 8993314].  (R)-ASA is neither a substrate nor an inhibitor of the enzyme [PMID 14580236].
   follows step 3
13. (2S,4S)-4-hydroxy-2,3,4,5-tetrahydrodipicolinate + NAD(P)H + H+ => (S)-2,3,4,5-tetrahydrodipicolinate + NAD(P)+ + H2O (EC 1.17.1.8; RXN-14014)
   enzyme: 4-hydroxy-tetrahydrodipicolinate reductase, encoded by dapB (b0031); inhibited by NADP+ (competitive), dipicolinate (competitive), isophthalate (competitive), phosphate; Km NADH 1.6 µM, NADPH 5.6 µM; evidence: experimental, PMID 6094578, 7893644, 8873595, 18710263, 20503968. Note: Initial purification of the enzyme may have utilized an E. coli W strain [PMID 4151489].  An unusually wide variety of pyridine nucleotides can serve as substrates for the enzyme [PMID 7893644].
14. H2O + (S)-2,3,4,5-tetrahydrodipicolinate + succinyl-CoA => N-succinyl-2-amino-6-ketopimelate + coenzyme A (EC 2.3.1.117; TETHYDPICSUCC-RXN)
   enzyme: tetrahydrodipicolinate succinylase, encoded by dapD (b0166); inhibited by Zn2+, Co2+, Cu2+; Km (S)-2,3,4,5-tetrahydrodipicolinate 20 µM, (S)-2,3,4,5-tetrahydrodipicolinate 22 µM, succinyl-CoA 15 µM; evidence: experimental, PMID 6365916. Note: The E. coli strain used for purification of the enzyme by [PMID 6365916] was not specified.  The reaction equilibrium lies predominantly in favor of product formation in physiological pH: the reaction rate in the forward direction is 380-fold greater than in the reverse direction [PMID 6365916].
15. L-glutamate + N-succinyl-2-amino-6-ketopimelate <=> 2-oxoglutarate + N-succinyl-L,L-2,6-diaminopimelate (EC 2.6.1.17; SUCCINYLDIAMINOPIMTRANS-RXN)
   enzyme: N-succinyldiaminopimelate aminotransferase, encoded by argD (b3359); cofactors: pyridoxal 5'-phosphate; inhibited by 2-oxoglutarate, hydroxylamine; Km L-glutamate 1210 µM, N-succinyl-L,L-2,6-diaminopimelate 75 µM; kcat N-succinyl-L,L-2,6-diaminopimelate 0.3 /s; evidence: experimental, PMID 10074354, 13734750. Note: The aminotransferase reaction can be assayed in both directions, but is physiologically favored in the N-succinyl-L,L-2,6-diaminopimelate biosynthesis direction [PMID 10074354, 25243376].  The enzyme was first purified from E. coli W [PMID 13734750] and further characterized from this organism (ATCC 9637).  2-ketoglutarate inhibits the reaction in both directions when it is added in excess [PMID 13734750].  The equilibrium constant for this reaction is very near to 1 [PMID 13734750].   An alternate Km for L-glutamate of 5.2 mM has been reported [PMID 13734750].  Although this reaction has been reported to be highly specific for L-glutamate [PMID 13734750], other results indicate that glutamine, ornithine, norvaline, and homoserine can all serve as amino donors in place of L-glutamate [PMID 13734750, 10074354].
   enzyme: N-succinyldiaminopimelate aminotransferase, encoded by serC (b0907); cofactors: pyridoxal 5'-phosphate; evidence: experimental, PMID 25243376
16. H2O + N-succinyl-L,L-2,6-diaminopimelate => L,L-diaminopimelate + succinate (EC 3.5.1.18; SUCCDIAMINOPIMDESUCC-RXN)
   enzyme: succinyl-diaminopimelate desuccinylase, encoded by dapE (b2472); cofactors: Zn2+, Co2+; Km N-succinyl-L,L-2,6-diaminopimelate 410 µM; evidence: experimental, PMID 3276674
17. L,L-diaminopimelate <=> meso-diaminopimelate (EC 5.1.1.7; DIAMINOPIMEPIM-RXN)
   enzyme: diaminopimelate epimerase, encoded by dapF (b3809); inhibited by (2S,3R,6S)-3-fluoro-2,6-diaminopimelate (competitive), a lanthionine isomer (competitive), N-hydroxy DAP (competitive), N-amino DAP, (2R,3S,6S)-2,6-diamino-3-hydroxy-diaminopimelate (competitive), (2R,3S,6S)-3-fluoro-2,6-diaminopimelate (competitive), (2R,3R,6S)-3-fluoro-2,6-diaminopimelate (competitive), 2-(4-amino-4-carboxybutyl)aziridine-2-carboxylate (irreversible), 3-chlorodiaminopimelate (competitive), 4-methylene DAP (noncompetitive), (2S,3R,6S)-2,6-diamino-3-hydroxydiaminopimelate (competitive), (2S,3S,6S)-3-fluoro-2,6-diaminopimelate (competitive), 3-chlorodiaminopimelate, 2-(4-amino-4-carboxybutyl)aziridine-2-carboxylate; Km L,L-diaminopimelate 129 µM, L,L-diaminopimelate 238 µM; kcat L,L-diaminopimelate 120 /s, L,L-diaminopimelate 132 /s; evidence: experimental, PMID 3056252, 3031013, 2689171, 23838343. Note: The enzyme was initially purified from E. coli W [PMID 13412646, 6378903, 3042781].
18. H+ + meso-diaminopimelate => L-lysine + CO2 (EC 4.1.1.20; DIAMINOPIMDECARB-RXN)
   enzyme: diaminopimelate decarboxylase, encoded by lysA (b2838); cofactors: pyridoxal 5'-phosphate; activated by 2,3-dimercaptopropan-1-ol; inhibited by L-lysine, L-glutamate (competitive), 1,2-diaminopropanoate (competitive), L-cystine (competitive), alpha-aminopimelate (competitive), penicillamine; Km meso-diaminopimelate 2000 µM, meso-diaminopimelate 970 µM, meso-diaminopimelate 1700 µM; kcat meso-diaminopimelate 55 /s; evidence: experimental, PMID 14343156, 10625645, 11856852, 25986217, 26921318. Note: Purification reported in [PMID 14343156] used an E. coli W strain, ATCC 9637.
[S-adenosyl-L-methionine biosynthesis]
19. ATP + L-methionine + H2O => S-adenosyl-L-methionine + phosphate + diphosphate (EC 2.5.1.6; S-ADENMETSYN-RXN)
   enzyme: methionine adenosyltransferase, encoded by metK (b2942); cofactors: K+, Mg2+; inhibited by S-carbamylcysteine (competitive), diimidotriphosphate (competitive), PPPi (competitive), L-norleucine, AMPPNP (competitive), diphosphate (noncompetitive), UO2+, S-adenosyl-L-methionine (competitive), phosphate (noncompetitive); Km ATP 73 µM, ATP 83 µM, L-methionine 92 µM, L-methionine 110 µM, L-methionine 80 µM, ATP 100 µM; kcat L-methionine 1.5 /s, S-adenosyl-L-methionine 0.000417 /s; evidence: experimental, PMID 4577753, 6251075, 6257692, 2115868, 10757994, 12135357, 10660564, 10551856
[NAD de novo biosynthesis I]
20. oxygen + L-aspartate => H+ + hydrogen peroxide + 2-iminosuccinate (EC 1.4.3.16; L-ASPARTATE-OXID-RXN)
   enzyme: L-aspartate oxidase, encoded by nadB (b2574); cofactors: FAD; inhibited by cibacron blue 3GA (noncompetitive), meso-tartrate (competitive), 2-iminosuccinate, NAD+ (competitive); Km L-aspartate 630 µM, oxygen 250 µM; evidence: experimental, PMID 2187483, 7033218, 238844, 361684, 2841129, 8706749, 8706750, 9405056, 20149100, 20600565, 28700220. Note: The midpoint potential of the FAD/FADH2 couple is -216 mV [PMID 9405056].
21. 2-iminosuccinate + glycerone phosphate => quinolinate + 2 H2O + phosphate (EC 2.5.1.72; QUINOLINATE-SYNTHA-RXN)
   enzyme: quinolinate synthase, encoded by nadA (b0750); cofactors: [4Fe-4S] iron-sulfur cluster; inhibited by oxygen; Km glycerone phosphate 200 µM; evidence: experimental, PMID 15967443, 238844, 7049247, 4351074, 1846509, 10648170, 18651751
22. 5-phospho-α-D-ribose 1-diphosphate + quinolinate + 2 H+ => β-nicotinate D-ribonucleotide + diphosphate + CO2 (EC 2.4.2.19; QUINOPRIBOTRANS-RXN)
   enzyme: quinolinate phosphoribosyltransferase (decarboxylating), encoded by nadC (b0109); cofactors: Mg2+; inhibited by β-nicotinate D-ribonucleotide (competitive), phthalate (competitive), fructose 1,6-bisphosphate (competitive), diphosphate (noncompetitive); Km 5-phospho-α-D-ribose 1-diphosphate 15.6 µM, quinolinate 6.4 µM; evidence: experimental, PMID 2139629, 2139630, 8561507, 13717628
23. H+ + ATP + β-nicotinate D-ribonucleotide => diphosphate + nicotinate adenine dinucleotide (EC 2.7.7.18; NICONUCADENYLYLTRAN-RXN)
   enzyme: nicotinate-nucleotide adenylyltransferase, encoded by nadD (b0639); cofactors: Mg2+; activated by K+; Km β-nicotinamide D-ribonucleotide 9400 µM, β-nicotinate D-ribonucleotide 110 µM, ATP 117 µM, β-nicotinate D-ribonucleotide 80 µM, β-nicotinate D-ribonucleotide 30 µM, diphosphate 1100 µM, nicotinate adenine dinucleotide 4.5 µM, ATP 500 µM; kcat β-nicotinamide D-ribonucleotide 0.76 /s, β-nicotinate D-ribonucleotide 4.9 /s; evidence: experimental, PMID 10894752, 16153292, 19716475, 28455340, 13717628. Note: The enzyme is able to catalyze the reverse reaction as well in vitro [PMID 10894752]; however, it seems unlikely that the diphosphate concentration in vivo is high enough to allow formation of ATP and nicotinate mononucleotide.  Partial purification and characterization of the enzyme in [PMID 4291828] used E. coli B.
24. ammonium + ATP + nicotinate adenine dinucleotide => H+ + AMP + diphosphate + NAD+ (EC 6.3.1.5; NAD-SYNTH-NH3-RXN)
   enzyme: NAD+ synthetase, NH3-dependent, encoded by nadE (b1740); cofactors: Mg2+; inhibited by ADP, adenosine, 3'-deoxyadenosine, psicofuranine, AMP, decoyinine; evidence: experimental, PMID 8195100, 10544053. Note: Purification and characterization of the enzyme in [PMID 4290215] used E. coli B.  Either Mg2+ or Mn2+ could satisfy the metal ion requirement. Mn2+ was more effective at low concentrations, but at high concentrations it inhibited the reaction; Mg2+ did not [PMID 4290215].
25. ATP + nicotinate adenine dinucleotide + L-glutamine + H2O => H+ + AMP + diphosphate + NAD+ + L-glutamate (EC 6.3.5.1; NAD-SYNTH-GLN-RXN)
   no enzyme is linked to this step in the database
   follows step 23

Genes (27): aspC, thrA, lysC, metL, asd, thrB, thrC, metA, metB, malY, metC, metH, metE, dapA, dapB, dapD, argD, serC, dapE, dapF, lysA, metK, nadB, nadA, nadC, nadD, nadE
